Ncf4: innate immunity interactions
Curated in InnateDB. Organism: Mus musculus.

Complex of 3 interactors (physical association). anti tag coimmunoprecipitation, macrophage, ascites, PMID 21551061
Ncf4 interacts with Gbp7 (physical association). anti tag coimmunoprecipitation, macrophage, ascites, PMID 21551061
Ncf4 interacts with Ncf2 (physical association). surface plasmon resonance, PMID 19903815